Protoheme biosynthesis in Francisella tularensis subsp. holarctica (strain OSU18)

Class: Porphyrin-containing compound metabolism

Sub-pathway: protoheme from protoporphyrin-IX
Step 1 of 1: Ferrochelatase, gene hemH (FTH_0813), UniProt Q0BME1, EC 4.98.1.1
  heme b + 2 H(+) = protoporphyrin IX + Fe(2+) [RHEA:22584]
  Location: Cytoplasm
  Function: Catalyzes the ferrous insertion into protoporphyrin IX.
  Evidence for the pathway: by sequence model
